VEGF Signaling Pathway within endothelial cells
Cardiovascular toxicities: clues to optimal administration of vascular endothelial growth factor signaling pathway inhibitors. Kelly L. Snider, et al. Target Oncol. ;4(2):67-76. PMC3193279, F1

The VEGF Signaling Pathway within endothelial cells. Each circle depicts a different protein represented by its respective gene abbreviation with activation of the next protein represented by arrows and inhibition by flat lines. The rectangles depict the primary mechanism[s] of action on endothelial cell signaling by each drug. The curved boxes depict phosphatidyl inositol triphosphate (IP3), calcium (Ca++), and nitric oxide (NO). The diagram is modified and reproduced with permission from PharmGKB (Klein TE, Chang JT, Cho MK, Easton KL, Fergerson R, Hewett M, Lin Z, Liu Y, Liu S, Oliver DE, Rubin DL, Shafa F, Stuart JM, Altman RB (2001) Integrating genotype and phenotype information: an overview of the pharmGKB project.Pharmacogenomics Journal 1:167–170)

Possible Homo sapiens genes, matched automatically to the figure's text: FLT1, VEGFB, FGF2, TIMP3, PIGF, KDR, ITGAV, CRK, CSK, FRS2, GRB2, PTPN1, SOS1, RAF1, NOS3
